2-acetyl-3,4a,8,10,11,12a-hexahydroxy-1,4,4a,5,12,12a-hexahydrotetracene-1,12-dione (cpd38814) in ModelSEED biochemistry

formula C20H15O9, charge -1; SMILES CC(=O)[C-]1C(=O)CC2(O)Cc3cc4cc(O)cc(O)c4c(O)c3C(=O)C2(O)C1=O; InChIKey HUWRJSOQJBECJG-UHFFFAOYSA-N

ChEBI 146218

Formed in:
- 3-(2,4-dioxopentyl)-2,3,6,8,9-pentahydroxy-1-oxo-1,2,3,4-tetrahydroanthracene-2-carboxyl-[ACP] <=> H+ + ACP + 2-acetyl-3,4a,8,10,11,12a-hexahydroxy-1,4,4a,5,12,12a-hexahydrotetracene-1,12-dione (rxn55602)
Consumed in:
- S-Adenosyl-L-methionine + 2-acetyl-3,4a,8,10,11,12a-hexahydroxy-1,4,4a,5,12,12a-hexahydrotetracene-1,12-dione <=> S-Adenosyl-homocysteine + H+ + TAN 1612 (rxn55603)